Naratriptan
KEGG drug group DG00837

[Class]
* Neuropsychiatric agent
* DG01483  5-HT1A-receptor agonist
* Analgesic
* DG01484  5-HT1B-receptor agonist
* DG01485  5-HT1D-receptor agonist
* DG01518  5-HT1B/1D-receptor agonist
* DG01943  Triptan
* Metabolizing enzyme substrate
* DG01892  CYP1A2 substrate
* DG01642  CYP2C9 substrate
* DG01644  CYP2D6 substrate
* DG02855  CYP2E1 substrate
* DG01633  CYP3A/CYP3A4 substrate
* DG02913  CYP3A4 substrate
* DG02925  CYP3A5 substrate

[Members]
* D08255  Naratriptan (INN)
* D00674  Naratriptan hydrochloride (JAN/USP)  <JP/US>

[Comment]
* ATC code: N02CC02
